LOT5 (SGD:S000001666)
Organism: Saccharomyces cerevisiae S288C
Type: Gene Ontology causal activity model

Annotated activities:
- BRR1 acts in spliceosomal snRNP assembly [direct assay: PMID 40175367]
- LOT5 acts in spliceosomal snRNP assembly [direct assay, no data found: GO_REF:0000015, PMID 40175367]
Other statements:
- LOT5 (located in cytoplasm) [high throughput direct assay: PMID 14562095]
- LOT5 (located in nucleus) [high throughput direct assay: PMID 14562095]